Reaction: H2O + NADP+ + 2-Keto-3-deoxy-D-glucose <-> H+ + NADPH + 2-Dehydro-3-deoxy-D-gluconate (SABIO-RK)